Ortholog: spore germination protein PC
KEGG ortholog K06301
Symbol: gerPC

## Genes in model organisms
* Bacillus subtilis subsp. subtilis 168: gerPC
